# Chinese lobelia
KEGG drug D09173

[Properties]
- Source: Lobelia chinensis
- Component: Lobeline, Lobelanine, Lobelanidine, Isolobelanine, Lobelinin

[Efficacy]
- Diuretic, Respiratory stimulant

[Classification]
- Risk category of Japanese OTC drugs > Second-class OTC drugs > Crude drugs > Chinese lobelia
- Crude drugs > Dicot plants: asterids > Campanulaceae (bellflower family)

[Comment]
- Campanulaceae (bellflower family) Chinese lobelia whole herb

[Cross-references]
- PubChem: 96025853
